Regulator: FOXN4 (forkhead box N4)
Species: Homo sapiens
Database: CollecTRI2
Regulator class: DNA-binding transcription factor
Content: signed links from curated resources and from text mining of abstracts (ExTRI2); counts in brackets are statements of an increase or a decrease

Activated targets (9):
- DLL4 (delta like canonical Notch ligand 4): ExTRI2, GEREDB, Pavlidis2021 (3 up, 3 down); PMID 17728344, 24257627, 31430519, 22323600
- NEUROD4 (neuronal differentiation 4): ExTRI2, GEREDB (2 up, 0 down); PMID 15363391
- NEUROD1 (neuronal differentiation 1): ExTRI2, GEREDB (2 up, 0 down); PMID 15363391
- PROX1 (prospero homeobox 1): ExTRI2, GEREDB (2 up, 0 down); PMID 15363391
- TP53 (tumor protein p53): ExTRI2 (7 up, 0 down); PMID 32021256, 31430519, 33235463, 33208228
- ASCL1 (achaete-scute family bHLH transcription factor 1): ExTRI2, GEREDB, Pavlidis2021 (1 up, 1 down); PMID 17728344, 24257627, 16020526
- MMP2 (matrix metallopeptidase 2): ExTRI2; PMID 26361845, 37605566
- PTF1A (pancreas associated transcription factor 1a): ExTRI2, SIGNOR (3 up, 0 down); PMID 17075007, 23652001, 25966682
- NR4A2 (nuclear receptor subfamily 4 group A member 2): ExTRI2, GEREDB; PMID 19692620

Targets with no sign in the literature, given a positive sign by the database's default rules (3):
- FOXN1 (forkhead box N1): ExTRI2; PMID 33622100
- MMP9 (matrix metallopeptidase 9): ExTRI2; PMID 26361845
- PANK2 (pantothenate kinase 2): ExTRI2, TRRUST; PMID 20603201
